# Taclamine hydrochloride (USAN)
KEGG drug D02700

[Properties]
  Formula: C21H23N. HCl
  Exact mass: 325.1597
  Mol weight: 325.875

[Efficacy]
  Minor tranquilizer

[Cross-references]
  CAS: 34061-34-2
  PubChem: 17396867
  LigandBox: D02700
